E3 ubiquitin ligase: DTX2 (deltex E3 ubiquitin ligase 2)
Species: Homo sapiens
Database: UbiBrowser, known E3 ligase substrates
Description: E3 family: RING

Substrates (1):
- DTX2 (deltex E3 ubiquitin ligase 2): PMID 12670957
